Reaction: methylamine (MNXM255) + 3-methoxy-4-hydroxyphenylglycolaldehyde (MNXM730543) + H2O2 (MNXM732620) = (R)-metanephrine (MNXM734904) + O2 (MNXM735438) + H2O (WATER)
Mass and charge balanced.
Compounds:
- methylamine (MNXM255; chebi:59338), CH6N, charge 1, SMILES [H]C([H])([H])[N+]([H])([H])[H]
- 3-methoxy-4-hydroxyphenylglycolaldehyde (MNXM730543; metacycM:CPD-11876), C9H10O4, charge 0, SMILES COC1=C(O)C=CC([C@@H](O)C=O)=C1
- H2O2 (MNXM732620; chebi:16240), H2O2, charge 0, SMILES [H]OO[H]
- (R)-metanephrine (MNXM734904; chebi:189646), C10H16NO3, charge 1, SMILES C[NH2+]C[C@H](O)C1=CC(OC)=C(O)C=C1
- O2 (MNXM735438; chebi:15379), O2, charge 0, SMILES O=O
- H2O (WATER; mnx:WATER), H2O, charge 0, SMILES [H]O[H]

The same reaction in each source database:
- BiGG: Hydrogen peroxide + 3-Methoxy-4-hydroxyphenylglycolaldehyde + Methylamine = H2O H2O + O2 O2 + Metanephrine
- KEGG: L-Metanephrine + H2O + Oxygen <=> 3-Methoxy-4-hydroxyphenylglycolaldehyde + Hydrogen peroxide + Methylamine
- MetaCyc: metanephrine + H2O + dioxygen => 3-methoxy-4-hydroxyphenylglycolaldehyde + methylamine + hydrogen peroxide
- ModelSEED: H2O + O2 + L-Metanephrine = H2O2 + Methanamine + 3-Methoxy-4-hydroxyphenylglycolaldehyde
- VMH: Water + O2 + Metanephrine => Hydrogen peroxide + 3-Methoxy-4-hydroxyphenylglycolaldehyde + methylammonium

Names: L-Metanephrine:Oxygen Oxidoreductase (Deaminating) (Flavin-Containing); L-metanephrine:oxygen oxidoreductase (deaminating) (flavin-containing); L-Metanephrine:oxygen oxidoreductase (deaminating) (flavin-containing); (flavin-containing); L-Metanephrine:oxygen oxidoreductase (deaminating); R04894; metanephrine oxidase; RXN-10913.m; monoamine oxidase
EC numbers: 1.4.3.4 (monoamine oxidase)
Source identifiers: BiGG HMR_6747, KEGG R04894, MetaCyc RXN-10913, ModelSEED rxn03346, ModelSEED rxn21216, VMH HMR_6747
MetaNetX MNXR109199
